Metiamide (USAN/INN)
KEGG drug D05004

Properties:
- Formula: C9H16N4S2
- Exact mass: 244.0816
- Mol weight: 244.39

Efficacy:
- Anti-ulcerative, H2 receptor antagonist

Targets:
- HRH2

Pathways of the targets:
- Neuroactive ligand-receptor interaction (hsa04080)
- Gastric acid secretion (hsa04971)

Class:
- Gastrointestinal agent
- DG01975  Agents for peptic ulcer
- DG01481  Histamine receptor H2 antagonist

Classification:
- Drug groups > Gastrointestinal agent > DG01975  Agents for peptic ulcer > DG01481  Histamine receptor H2 antagonist
- Target-based classification of drugs > G Protein-coupled receptors > Rhodopsin family > Histamine > HRH2

Comment:
- Same as: C07449

Cross-references:
- CAS: 34839-70-8
- PubChem: 17398245
- ChEBI: 6896
- LigandBox: D05004
- J-GLOBAL: J19.552I
